heterodisulfide reductase subunit D
KEGG ortholog K08264
Symbol: hdrD
EC: 1.8.98.1

Reactions catalysed
  Coenzyme M 7-mercaptoheptanoylthreonine-phosphate heterodisulfide + Dihydromethanophenazine <=> Coenzyme B + Coenzyme M + Methanophenazine (R04540)

Pathways
  Methane metabolism (map00680)
  Metabolic pathways (map01100)
  Microbial metabolism in diverse environments (map01120)
  Carbon metabolism (map01200)

Modules
  Methanogenesis, methanol => methane (M00356)
  Methanogenesis, acetate => methane (M00357)
  Methanogenesis, methylamine/dimethylamine/trimethylamine => methane (M00563)
  Methanogenesis, CO2 => methane (M00567)

Functional classification
  Enzymes > 1. Oxidoreductases > 1.8  Acting on a sulfur group of donors > 1.8.98  With other, known, physiological acceptors > 1.8.98.1  dihydromethanophenazine:CoB-CoM heterodisulfide reductase

Cross-references
  COG: COG1150
  GO: 0051912

References
  Mander GJ et al. Two distinct heterodisulfide reductase-like enzymes in the sulfate-reducing archaeon Archaeoglobus profundus. Eur J Biochem 271:1106-16 (2004) doi:10.1111/j.1432-1033.2004.04013.x
